Automatic matches of the figure's words to Homo sapiens gene names (unchecked): CDC42, SGK3, GSK3B, FES, FOXO1, TSC1, TSC2
Automatic matches of the figure's words to Mus musculus gene names (unchecked): Cdc42, Sgk3, Gsk3b, tp, Fes, Foxo1, Tsc1, Tsc2

Caption: An indirect interaction between the Axon Guidance and Insulin Signaling pathways in the network for the comparison between HF and LF diet at t = 0. Left: Network representation of the identified path between the two pathways, consisting of three proteins Gsk3b, Sgk3 and Tsc1. Right: The location of these proteins in the KEGG pathway diagrams. The newly found indirect interactions have been added in red.
Paper: Exploring pathway interactions in insulin resistant mouse liver. Thomas Kelder, et al. BMC Syst Biol. 2011;5:127-127. PMC3169508, F2
Pathway figure: An indirect interaction between the Axon Guidance and Insulin Signaling pathways in the network for the comparison between HF and LF diet at t = 0
